Organism: ferret
Source: PhosphoSitePlus regulatory sites

Modified sites with a known effect (1):
- S132 phosphorylation: DSEADSEsPSRYTKS | function: molecular association, regulation | protein binding: ERK1 (disrupted); ERK2 (disrupted) | note: in vitro | PMID 19406750

Protein: SVIL
Protein type: Actin-binding; Contractile; Motility/polarity/chemotaxis; Nuclear receptor co-regulator
UniProt: Q6U1J6
